2-Hydroxyphenylacetate (cpd03480) in ModelSEED biochemistry

formula C8H7O3, charge -1, mass 151.0; SMILES O=C([O-])Cc1ccccc1O; InChIKey CCVYRRGZDBSHFU-UHFFFAOYSA-M

Synonyms: (2-hydroxybenzene)acetic acid; (2-hydroxyphenyl)acetate; (2-hydroxyphenyl)acetic acid; (o-hydroxyphenyl)acetate; (o-hydroxyphenyl)acetic acid; 2-Hydroxyphenylacetic acid; 2-hydroxybenzeneacetic acid; 2-hydroxybenzeneacetic acid (1-)

KEGG C05852; MetaCyc CPD-11495; ChEBI 62423; BiGG 2hyoxplac

Formed in:
- O2 + Phenylpyruvate => CO2 + 2-Hydroxyphenylacetate (rxn00999, EC 1.13.11.27)
- NADH + O2 + PACT => H2O + NAD + 2-Hydroxyphenylacetate (rxn03783, EC 1.14.13.-)
- H2O + NAD + Homogentisate => NADH + O2 + ADP + 2-Hydroxyphenylacetate (rxn31702, EC 1.14.13.-)
- NADH + O2 + H+ + Phenylacetic acid => H2O + NAD + 2-Hydroxyphenylacetate (rxn39501)
- O2 + Phenylacetic acid + Reduced flavin <=> H2O + H+ + 2-Hydroxyphenylacetate + Flavin (rxn46367, EC 1.14.14.54)
- O2 + Phenylacetic acid + reduced [NADPH--hemoprotein reductase] <=> H2O + H+ + 2-Hydroxyphenylacetate + oxidized [NADPH--hemoprotein reductase] (rxn53490)
Consumed in:
- 2-Hydroxyphenylacetate => 2,6-Dihydroxyphenylacetate (rxn03404)
- NADH + O2 + H+ + 2-Hydroxyphenylacetate => H2O + NAD + Homogentisate (rxn03750, EC 1.14.13.-)
- H2O + NAD + 2-Hydroxyphenylacetate => NADH + O2 + ADP + Phenylacetic acid (rxn31704, EC 1.14.13.-)
- O2 + 2-Hydroxyphenylacetate + Reduced flavin <=> H2O + H+ + Homogentisate + Flavin (rxn43300)